MNXR200260: reaction in the MetaNetX namespace

Reaction: malonyl-CoA (MNXM1106093) + [CorK polyketide synthase] intermediate III (MNXM1562808) + H(+) (MNXM1) = CO2 (MNXM13) + [CorK polyketide synthase] intermediate IV (MNXM1562809) + CoA (MNXM727276)
Mass and charge balanced.
Compounds:
- malonyl-CoA (MNXM1106093; chebi:57384), C24H33N7O19P3S, charge -5, SMILES CC(C)(COP(=O)([O-])OP(=O)([O-])OC[C@H]1O[C@@H](N2C=NC3=C2N=CN=C3N)[C@H](O)[C@@H]1OP(=O)([O-])[O-])[C@@H](O)C(=O)NCCC(=O)NCCSC(=O)CC(=O)[O-]
- [CorK polyketide synthase] intermediate III (MNXM1562808; metacycM:CorK-Intermediate-III), C20H33N3O9PS*2, charge -1, SMILES [*]N[C@@H](COP(=O)([O-])OCC(C)(C)[C@@H](O)C(=O)NCCC(=O)NCCSC(=O)CC/C=C/C)C([*])=O
- H(+) (MNXM1; mnx:PROTON), H, charge 1, SMILES [H+]
- CO2 (MNXM13; chebi:16526), CO2, charge 0, SMILES O=C=O
- [CorK polyketide synthase] intermediate IV (MNXM1562809; metacycM:CorK-Intermediate-IV), C22H35N3O10PS*2, charge -1, SMILES [*]N[C@@H](COP(=O)([O-])OCC(C)(C)[C@@H](O)C(=O)NCCC(=O)NCCSC(=O)CC(=O)CC/C=C/C)C([*])=O
- CoA (MNXM727276; chebi:57287), C21H32N7O16P3S, charge -4, SMILES CC(C)(COP(=O)([O-])OP(=O)([O-])OC[C@H]1O[C@@H](N2C=NC3=C2N=CN=C3N)[C@H](O)[C@@H]1OP(=O)([O-])[O-])[C@@H](O)C(=O)NCCC(=O)NCCS

The same reaction in each source database:
- MetaCyc RXN-23754: [CorK polyketide synthase] intermediate III + malonyl-CoA + H+ => [CorK polyketide synthase] intermediate IV + coenzyme A + CO2
